# Aminolevulinate, delta-, synthase 2 (gene ALAS2, UniProt Q8N6H3, HMDBP09002)

Organism: Homo sapiens
Type: enzyme
EC: 2.3.1.37
General function: Involved in 5-aminolevulinate synthase activity
Domains: Aminotran_1_2 (PF00155), Preseq_ALAS (PF09029)

## Associated metabolites
Pyridoxal 5'-phosphate

## Gene Ontology
Component: mitochondrial matrix; cell part; intracellular part; mitochondrial part; cytoplasmic part
Function: catalytic activity; 5-aminolevulinate synthase activity; n-succinyltransferase activity; n-acyltransferase activity; pyridoxal phosphate binding; cofactor binding; transferase activity, transferring nitrogenous groups; binding; acyltransferase activity; transferase activity, transferring acyl groups other than amino-acyl groups; transferase activity; transferase activity, transferring acyl groups
Process: porphyrin metabolic process; metabolic process; nitrogen compound metabolic process; tetrapyrrole biosynthetic process; heterocycle biosynthetic process; cellular biosynthetic process; biosynthetic process; tetrapyrrole metabolic process

## References
PMID 15489334